Organism: Homo sapiens
Source: miRTarBase
Content: experimentally tested microRNA to target interactions; genes are those of the organism named

Weak evidence from HITS-CLIP, PMID 19536157 (1):
SPRED3

Weak evidence from HITS-CLIP, PMID 23313552 (4):
OTUD5 OLA1 B4GALT1 RAB22A

Weak evidence from HITS-CLIP, PMID 23706177 (1):
- GSTO2 (glutathione S-transferase omega 2)

Weak evidence from HITS-CLIP, PMID 23824327 (4):
- B3GALT5 (beta-1,3-galactosyltransferase 5)
- CASP1 (caspase 1)
- CCDC160 (coiled-coil domain containing 160)
- RFT1 (RFT1 glycolipid translocator homolog)

Weak evidence from HITS-CLIP, PMID 27418678 (2):
- MAPK14 (mitogen-activated protein kinase 14)
- H2BC8 (H2B clustered histone 8)

Weak evidence from PAR-CLIP, PMID 20371350 (4):
OSBPL3, POLDIP2, TRIM27, TRIM67

Weak evidence from PAR-CLIP, PMID 21572407 (10):
BASP1, GLO1, GPRC5B, PTBP3, PTPDC1, SLC25A46, TMEM245, USF3, ZKSCAN8, ZNF526

Weak evidence from PAR-CLIP, PMID 22012620 (2):
ELAVL2 GLP2R

Weak evidence from PAR-CLIP, PMID 22100165 (6):
KRT78, MMP16, SLC16A9, RPL7L1, IST1, TRIM5

Weak evidence from PAR-CLIP, PMID 23446348 (6):
- DCK (deoxycytidine kinase)
- ETV6 (ETS variant transcription factor 6)
- H3C2 (H3 clustered histone 2)
- MSANTD4 (Myb/SANT DNA binding domain containing 4 with coiled-coils)
- SESN3 (sestrin 3)
- ZNF121 (zinc finger protein 121)

Weak evidence from PAR-CLIP, PMID 23592263 (19):
- ARF1 (ARF GTPase 1)
- CCT2 (chaperonin containing TCP1 subunit 2)
- COL12A1 (collagen type XII alpha 1 chain)
- COPA (coat protein complex I subunit alpha)
- DCTN5 (dynactin subunit 5)
- GOLGA8A (golgin A8 family member A)
- KBTBD3 (kelch repeat and BTB domain containing 3)
- MEF2D (myocyte enhancer factor 2D)
- MEMO1 (mediator of cell motility 1)
- MTFR1 (mitochondrial fission regulator 1)
- ONECUT3 (one cut homeobox 3)
- PPP2R5E (protein phosphatase 2 regulatory subunit B'epsilon)
- RBM27 (RNA binding motif protein 27)
- RNF111 (ring finger protein 111)
- SCD (stearoyl-CoA desaturase)
- TDG (thymine DNA glycosylase)
- UBE2G1 (ubiquitin conjugating enzyme E2 G1)
- UCK2 (uridine-cytidine kinase 2)
- ZBTB5 (zinc finger and BTB domain containing 5)

Weak evidence from PAR-CLIP, PMID 24398324 (5):
- DNAJB9 (DnaJ heat shock protein family (Hsp40) member B9)
- LITAF (lipopolysaccharide induced TNF factor)
- SLC5A6 (solute carrier family 5 member 6)
- SQSTM1 (sequestosome 1)
- STRN (striatin)

Weak evidence from PAR-CLIP, PMID 26701625 (5):
NACC1 LINC01556 ZFP91 BRWD1 EPHA2

Weak evidence from PAR-CLIP, PMID 27292025 (4):
PMEPA1 MREG OGDH TERT

microRNA: hsa-miR-4712-3p
